MNXR161355: Phospholipid: diacylglycerol acyltransferase (16:1(9Z)/20:5(5Z,8Z,11Z,14Z,17Z)/16:0)

Reaction: 1,2-Diacyl-sn-glycerol(16:1(9Z)/20:5(5Z,8Z,11Z,14Z,17Z)) + Phosphatidylethanolamine(14:0/16:0) = Triacylglycerol (16:1(9Z)/20:5(5Z,8Z,11Z,14Z,17Z)/16:0) + 1-tetradecanoyl-sn-glycero-3-phosphoethanolamine
Not balanced or not checked.
Compounds:
- 1,2-Diacyl-sn-glycerol(16:1(9Z)/20:5(5Z,8Z,11Z,14Z,17Z)) (MNXM1091529; biggM:12dgr1619Z205n3)
- Phosphatidylethanolamine(14:0/16:0) (MNXM1093835; biggM:pe140160)
- Triacylglycerol (16:1(9Z)/20:5(5Z,8Z,11Z,14Z,17Z)/16:0) (MNXM1094202; biggM:tag1619Z205n3160)
- 1-tetradecanoyl-sn-glycero-3-phosphoethanolamine (MNXM1369092; chebi:84299), C19H40NO7P, charge 0, SMILES CCCCCCCCCCCCCC(=O)OC[C@@H](O)COP(=O)([O-])OCC[NH3+]

The same reaction in each source database:
- BiGG PLDAGAT_HDE_EPA_PALM_PE_9_c (Phospholipid: diacylglycerol acyltransferase (16:1(9Z)/20:5(5Z,8Z,11Z,14Z,17Z)/16:0)): 1-Acyl-sn-glycero-3-phosphoethanolamine (n-C14:0) + Triacylglycerol (16:1(9Z)/20:5(5Z,8Z,11Z,14Z,17Z)/16:0) = 1,2-Diacyl-sn-glycerol(16:1(9Z)/20:5(5Z,8Z,11Z,14Z,17Z)) + Phosphatidylethanolamine(14:0/16:0)
